MNXR109296: reaction in the MetaNetX namespace

Reaction: Reduced acceptor (MNXM1102419) + 11-dehydro-thromboxane B2 (MNXM741657) = thromboxane B2 (MNXM1104004) + Acceptor (MNXM8975)
Not balanced or not checked.
Compounds:
- Reduced acceptor (MNXM1102419; keggC:C00030)
- 11-dehydro-thromboxane B2 (MNXM741657; chebi:136539), C20H31O6, charge -1, SMILES CCCCC[C@H](O)/C=C/[C@H]1OC(=O)C[C@H](O)[C@@H]1C/C=C\CCCC(=O)[O-]
- thromboxane B2 (MNXM1104004; chebi:90696), C20H33O6, charge -1, SMILES CCCCC[C@H](O)/C=C/[C@H]1OC(O)C[C@H](O)[C@@H]1C/C=C\CCCC(=O)[O-]
- Acceptor (MNXM8975; keggC:C00028)

The same reaction in each source database:
- KEGG R05060: Thromboxane B2 + Acceptor <=> 11-Dehydro-thromboxane B2 + Reduced acceptor
